Type: peptide

Targets:
1. CRF1 receptor [CRHR1] (agonist, full agonist; pKd 7.2-8.9; human; PMID 9326293, 9851694, 15450949, 11123370)
2. CRF2 receptor [CRHR2] (agonist, full agonist; pKd 5.9-6.9; human; PMID 15450949, 11123370)

Ligand: corticotropin-releasing factor